RASD1 mutation
KEGG variant 51655v1, Homo sapiens
Type: 
Gene: RASD1  dexamethasone-induced Ras-related protein 1 isoform 1 proprotein

## Variations
mutation K34M; COSM: 6196669

## Networks
CRH-ACTH-cortisol signaling (nt06310)
Cushing syndrome (nt06360)

## Diseases
Pituitary adenomas (H01102)
Cushing syndrome (H01431)

## References
Uzilov AV et al. Identification of a novel RASD1 somatic mutation in a USP8-mutated corticotroph adenoma. Cold Spring Harb Mol Case Stud 3:a001602 (2017) doi:10.1101/mcs.a001602
